CATSPER1: innate immunity interactions
Curated in InnateDB. Organism: Homo sapiens.

- APOA2 interacts with CATSPER1 (physical association). two hybrid, PMID 25416956